# 1-Hydroxyphenazine
KEGG compound C21477

Properties:
* Formula: C12H8N2O
* Exact mass: 196.0637
* Mol weight: 196.20

Reactions:
* Phenazine-1-carboxylate + NADH + Oxygen + H+ <=> 1-Hydroxyphenazine + NAD+ + CO2 + H2O (R11578, EC 1.14.13.218)

Pathways:
* Phenazine biosynthesis (map00405)
* Biosynthesis of secondary metabolites (map01110)

Cross-references:
* CAS: 528-71-2
* PubChem: 329970429
* PDB-CCD: 6QF[PDBj]
